Relations of Homo sapiens IGFBPL1 in Comparative Toxicogenomics Database, through Pathway Commons
This database curates links between chemicals and genes. Its gene-to-gene pairs are inferred by rule, often only because both genes are linked to the same chemical, so the cited papers may not show a direct effect.

IGFBPL1 has its expression controlled by NOG [PMID 27188386].
IGFBPL1 is affected by (+)-catechin [PMID 24763279]; 17beta-estradiol [PMID 28591870, 28711546]; 3-methylcholanthrene [PMID 20348232]; CGP 52608 [PMID 28238834]; N(alpha)-methyl-L-tryptophan [PMID 31054353]; Resveratrol [PMID 23557933]; all-trans-retinoic acid [PMID 21934132]; benzo[a]pyrene [PMID 27901495]; butanal [PMID 26079696]; dorsomorphin [PMID 27188386]; entinostat [PMID 26272509, 27188386]; ethanol [PMID 28986285]; lead(0) [PMID 28903495]; sodium arsenite [PMID 25879800]; sunitinib [PMID 31533062]; trichostatin A [PMID 24935251]; valproic acid [PMID 23179753, 24383497, 24935251, 26272509, 27188386, 28001369].
IGFBPL1 is in a complex with AHR; RORA.